Curated chemical-gene interactions, Comparative Toxicogenomics Database
Organism: Oncorhynchus mykiss

The compound results in increased activity of protein:
- CYP1A1 (PMID 15734586)

Interactions in context:
- [the compound co-treated with chlorantranilipole] results in increased expression of AFP protein (PMID 36813254)
- [Vitamin A co-treated with Cholecalciferol co-treated with Vitamin E co-treated with Ascorbic Acid] inhibits the reaction [[the compound co-treated with chlorantranilipole] results in increased expression of AFP protein] (PMID 36813254)
- [the compound co-treated with chlorantranilipole] results in increased expression of BCL2 protein (PMID 36813254)
- [Vitamin A co-treated with Cholecalciferol co-treated with Vitamin E co-treated with Ascorbic Acid] inhibits the reaction [[the compound co-treated with chlorantranilipole] results in increased expression of BCL2 protein] (PMID 36813254)
- [the compound co-treated with chlorantranilipole] results in decreased expression of CDH1 protein (PMID 36813254)
- [Vitamin A co-treated with Cholecalciferol co-treated with Vitamin E co-treated with Ascorbic Acid] inhibits the reaction [[the compound co-treated with chlorantranilipole] results in decreased expression of CDH1 protein] (PMID 36813254)
- [the compound co-treated with chlorantranilipole] results in increased activity of GPT protein (PMID 36813254)
- [Vitamin A co-treated with Cholecalciferol co-treated with Vitamin E co-treated with Ascorbic Acid] inhibits the reaction [[the compound co-treated with chlorantranilipole] results in increased activity of GPT protein] (PMID 36813254)
- [the compound co-treated with chlorantranilipole] results in increased expression of MKI67 protein (PMID 36813254)
- [Vitamin A co-treated with Cholecalciferol co-treated with Vitamin E co-treated with Ascorbic Acid] inhibits the reaction [[the compound co-treated with chlorantranilipole] results in increased expression of MKI67 protein] (PMID 36813254)
- [the compound co-treated with chlorantranilipole] results in increased expression of TP53 protein (PMID 36813254)
- [Vitamin A co-treated with Cholecalciferol co-treated with Vitamin E co-treated with Ascorbic Acid] inhibits the reaction [[the compound co-treated with chlorantranilipole] results in increased expression of TP53 protein] (PMID 36813254)

Effects on cell and tissue processes:
- [the compound co-treated with chlorantranilipole] results in increased alkaline phosphatase activity, in Plasma (PMID 36813254)
- [Vitamin A co-treated with Cholecalciferol co-treated with Vitamin E co-treated with Ascorbic Acid] inhibits the reaction [[the compound co-treated with chlorantranilipole] results in increased alkaline phosphatase activity], in Plasma (PMID 36813254)
- [the compound co-treated with chlorantranilipole] affects cholesterol metabolic process, in Plasma (PMID 36813254)
- [[the compound co-treated with chlorantranilipole] affects cholesterol metabolic process] which results in decreased abundance of Cholesterol, HDL, in Plasma (PMID 36813254)
- [[the compound co-treated with chlorantranilipole] affects cholesterol metabolic process] which results in increased abundance of Cholesterol, in Plasma (PMID 36813254)
- [Vitamin A co-treated with Cholecalciferol co-treated with Vitamin E co-treated with Ascorbic Acid] inhibits the reaction [[[the compound co-treated with chlorantranilipole] affects cholesterol metabolic process] which results in increased abundance of Cholesterol], in Plasma (PMID 36813254)
- [Vitamin A co-treated with Cholecalciferol co-treated with Vitamin E co-treated with Ascorbic Acid] inhibits the reaction [[[the compound co-treated with chlorantranilipole] affects cholesterol metabolic process] which results in increased abundance of Cholesterol, HDL], in Plasma (PMID 36813254)
- [the compound co-treated with chlorantranilipole] results in increased collagen fibril organization, in Liver (PMID 36813254)
- [Vitamin A co-treated with Cholecalciferol co-treated with Vitamin E co-treated with Ascorbic Acid] inhibits the reaction [[the compound co-treated with chlorantranilipole] results in increased collagen fibril organization], in Liver (PMID 36813254)
- [the compound co-treated with chlorantranilipole] affects glycogen metabolic process, in Hepatocytes (PMID 36813254)
- [[the compound co-treated with chlorantranilipole] affects glycogen metabolic process] which results in decreased abundance of Glycogen, in Hepatocytes (PMID 36813254)
- [Vitamin A co-treated with Cholecalciferol co-treated with Vitamin E co-treated with Ascorbic Acid] inhibits the reaction [[[the compound co-treated with chlorantranilipole] affects glycogen metabolic process] which results in decreased abundance of Glycogen], in Hepatocytes (PMID 36813254)
- [the compound co-treated with chlorantranilipole] results in increased leukocyte migration involved in inflammatory response, in Liver (PMID 36813254)
- [Vitamin A co-treated with Cholecalciferol co-treated with Vitamin E co-treated with Ascorbic Acid] inhibits the reaction [[the compound co-treated with chlorantranilipole] results in increased leukocyte migration involved in inflammatory response], in Liver (PMID 36813254)

Compound: cyhalothrin (MeSH C037304)
